Pathway: S-adenosyl-L-methionine biosynthesis
Organism: Salinispora arenicola (strain CNS-205)

Class: Amino-acid biosynthesis

Sub-pathway: S-adenosyl-L-methionine from L-methionine
Step 1 of 1: S-adenosylmethionine synthase, gene metK (Sare_1857), UniProt A8LY25, EC 2.5.1.6
  L-methionine + ATP + H2O = S-adenosyl-L-methionine + phosphate + diphosphate [RHEA:21080]
  Cofactors: Mg(2+), K(+)
  Location: Cytoplasm
  Evidence for the pathway: by sequence model
